Regulon: EutR regulon
Species: Paracoccus denitrificans PD1222
Database: RegPrecise 3
Biological process: Ectoine utilization
Regulator family: GntR/MocR
Regulator locus tag: Pden_0279
Regulog: EutR - Rhodobacterales
Regulator type: Transcription factor
Size: 11 genes in 1 operons
Method: comparative genomics reconstruction; positions are relative to the first gene's start codon

Regulated operons:
Operon ehuA-ehuB-ehuC-ehuD-eutA-eutB-eutC-eutD-eutE-doeC-doeD
  Sites: ATTGTTAT-(0)-GATATTAT at -77 (score 5.9); ATTGACCT-(0)-GATTTAAT at -55 (score 6.2)
  ehuA (Pden_0280): ectoine/hydroxyectoine ABC transporter, ATP-binding protein
  ehuB (Pden_0281): ectoine/hydroxyectoine ABC transporter solute-binding protein
  ehuC (Pden_0282): ectoine/hydroxyectoine ABC transporter, permease protein EhuC
  ehuD (Pden_0283): ectoine/hydroxyectoine ABC transporter, permease protein EhuD
  eutA (Pden_0284): ectoine utilization protein, pyridoxal-5'-phosphate-dependent decarboxylase/isomerase
  eutB (Pden_0285): ectoine utilization protein, threonine dehydratase (EC 4.3.1.19)
  eutC (Pden_0286): ectoine utilization protein EutC
  eutD (Pden_0287): ectoine utilization protein EutD, dipeptidase
  eutE (Pden_0288): ectoine utilization protein EutE, deacylase
  doeC (Pden_0289): Succinate-semialdehyde dehydrogenase (EC 1.2.1.16)
  doeD (Pden_0290): Gamma-aminobutyrate:alpha-ketoglutarate aminotransferase (EC 2.6.1.19)
